Organism: Schizosaccharomyces pombe
Source: Gene Ontology annotations (PomBase)

Activated targets (1):
- tor2 (SPBC216.07c), TORC1 serine/threonine protein kinase Tor2: target of protein serine/threonine kinase activator activity, genetic interaction, during or as part of positive regulation of TORC1 signaling, PMID 17121544

Protein: rhb1
Regulator gene: SPBC428.16c, Rheb GTPase Rhb1
